# phosphatidylglycerol:Glc-alpha1->2Glc-alpha1->3acyl2Gro glycerophosphotransferase
KEGG reaction R10849

[Equation]
Phosphatidylglycerol + alpha-Kojibiosyldiacylglycerol <=> 1,2-Diacyl-sn-glycerol + Glycerophosphoglycoglycerolipid

[Compounds]
- Phosphatidylglycerol (C00344, C8H13O10PR2)
- 1,2-Diacyl-sn-glycerol (C00641, C5H6O5R2)
- alpha-Kojibiosyldiacylglycerol (C06365, C17H26O15R2)
- Glycerophosphoglycoglycerolipid (C20897, C20H33O20PR2)

[Substrate-product pairs]
- Phosphatidylglycerol / 1,2-Diacyl-sn-glycerol (RC00017)
- alpha-Kojibiosyldiacylglycerol / Glycerophosphoglycoglycerolipid (RC00017)

[Pathways]
- Glycerolipid metabolism (map00561)
- Metabolic pathways (map01100)

[Enzymes]
- phosphatidylglycerol---membrane-oligosaccharide glycerophosphotransferase (EC 2.7.8.20)

[Orthologs]
- lipoteichoic acid synthase (ltaS, K19005)
